(2R,3R)-dihydroquercetin + 2-oxoglutarate + O2 = quercetin + succinate + CO2 + H2O + H(+)
Rhea reaction RHEA:61136

Participants:
- (2R,3R)-dihydroquercetin [(+)-taxifolin]: CHEBI:17948; formula C15H12O7, charge 0; SMILES O=C1c2c(O)cc(O)cc2O[C@H](c2ccc(O)c(O)c2)[C@H]1O
- 2-oxoglutarate [2-oxoglutarate(2−)]: CHEBI:16810; formula C5H4O5, charge -2; SMILES O=C([O-])CCC(=O)C(=O)[O-]
- O2 [dioxygen]: CHEBI:15379; formula O2, charge 0; SMILES O=O
- quercetin [quercetin-7-olate]: CHEBI:57694; formula C15H9O7, charge -1; SMILES O=c1c(O)c(-c2ccc(O)c(O)c2)oc2cc([O-])cc(O)c12
- succinate [succinate(2−)]: CHEBI:30031; formula C4H4O4, charge -2; SMILES O=C([O-])CCC(=O)[O-]
- CO2 [carbon dioxide]: CHEBI:16526; formula CO2, charge 0; SMILES O=C=O
- H2O [water]: CHEBI:15377; formula H2O, charge 0; SMILES O
- H(+) [hydron]: CHEBI:15378; formula H, charge 1; SMILES [H+]
Reaction SMILES (left to right): O=C1C2=C(/C=C(O)\C=C/2O)O[C@H](C2=CC=C(O)C(O)=C2)[C@H]1O.O=C([O-])CCC(=O)C(=O)[O-].O=O>>O=C1C(O)=C(C2=CC(O)=C(O)C=C2)OC2=C1C(O)=CC([O-])=C2.O=C([O-])CCC(=O)[O-].O=C=O.[H]O[H].[H+]
Status: approved, chemically balanced.
Gene Ontology function: GO:0045431 flavonol synthase activity
Cross-references: MetaCyc RXN-527; KEGG R02160
Specific form of: a (2R,3R)-dihydroflavonol + 2-oxoglutarate + O2 = a flavonol + succinate + CO2 + H2O (RHEA:21088)

Enzymes curated in Swiss-Prot (1 proteins, 1 organisms):
- Crocosmia x crocosmiiflora (Montbretia) (Crocosmia aurea x Crocosmia pottsii): FLS1, Flavonol synthase 1 (A0A4D6Q440; physiological direction left-to-right; experimental; PMID:31004005)

Literature: PMID:31004005
